Organism: Gluconacetobacter diazotrophicus (strain ATCC 49037 / DSM 5601 / CCUG 37298 / CIP 103539 / LMG 7603 / PAl5)

Sub-pathway: heme O from protoheme
Step 1 of 1: Protoheme IX farnesyltransferase, gene ctaB (GDI2100), UniProt A9HKH7, EC 2.5.1.141
  heme b + (2E,6E)-farnesyl diphosphate + H2O = Fe(II)-heme o + diphosphate [RHEA:28070]
  Location: Cell inner membrane; Multi-pass membrane protein
  Function: Converts heme B (protoheme IX) to heme O by substitution of the vinyl group on carbon 2 of heme B porphyrin ring with a hydroxyethyl farnesyl side group.
  Evidence for the pathway: by sequence model

Pathway: heme O biosynthesis (porphyrin-containing compound metabolism) in Gluconacetobacter diazotrophicus (strain ATCC 49037 / DSM 5601 / CCUG 37298 / CIP 103539 / LMG 7603 / PAl5).
